Drug: Talipexole (INN)
KEGG drug D08558

## Properties
Formula: C10H15N3S
Exact mass: 209.0987
Mol weight: 209.31

## Efficacy
Antiparkinsonian, Dopamine D2 receptor agonist

## Targets
DRD2

## Pathways of the targets
Neuroactive ligand-receptor interaction (hsa04080)
Dopaminergic synapse (hsa04728)

## Class
Neuropsychiatric agent
DG01472  Dopamine agonist
DG01468  Dopamine D2-receptor agonist

## Classification
Drug groups > Neuropsychiatric agent > DG01472  Dopamine agonist > DG01468  Dopamine D2-receptor agonist > DG01326  Talipexole
Target-based classification of drugs > G Protein-coupled receptors > Rhodopsin family > Dopamine > DRD2

## Comment
Chemical structure group: DG01326

## Cross-references
CAS: 101626-70-4
PubChem: 96025243
LigandBox: D08558
NIKKAJI: J33.385I
